HGD (Homo sapiens): relations recorded in Comparative Toxicogenomics Database
Gene-to-gene relations here were derived automatically, often by joining two papers through a shared chemical. They need not mean that one gene acts on the other.

HGD is affected by 17beta-estradiol [PMID 20660070]; 17beta-hydroxy-5alpha-androstan-3-one [PMID 29581250]; 2,3,7,8-tetrachlorodibenzodioxine [PMID 16443690, 19770486, 21215274, 21998131]; 2-amino-14,16-dimethyloctadecan-3-ol [PMID 32044396]; 5-azacytidine [PMID 20823114]; Arsenic [PMID 25304211]; CGP 52608 [PMID 28238834]; S-(1,2-dichlorovinyl)-L-cysteine [PMID 35811015]; aflatoxin B1 [PMID 20106945, 27153756]; atrazine [PMID 22378314]; belinostat [PMID 27188386]; benzene [PMID 19162166]; benzo[a]pyrene [PMID 22178795, 27901495, 32234424]; butanal [PMID 26079696]; copper(II) sulfate [PMID 19549813]; cyclosporin A [PMID 19770486, 20106945, 25562108, 27989131]; dicrotophos [PMID 28302478]; isotretinoin [PMID 20436886]; lipopolysaccharide [PMID 35811015]; nickel atom [PMID 25583101]; paracetamol [PMID 29067470, 29246445]; perfluorononanoic acid [PMID 32588087]; poly(ethylene glycol) [PMID 24888373]; progesterone [PMID 20660070, 21540246]; propanal [PMID 26079696].
HGD is affected by silicon dioxide [PMID 25895662]; vorinostat [PMID 27188386]; zoledronic acid [PMID 24714768].
HGD is in a complex with RORA.